Complex: Dynein-1 complex, variant 16
Organism: Homo sapiens
Complex Portal accession: CPX-26385
Assembly: Heterododecamer

Multi-protein molecular motor. Dynein-1 is one of three major classes of dynein, which share a conserved motor domain that couples ATP hydrolysis with conformational changes to power intracellular retrograde movement of cargoes including vesicles and organelles along microtubules within the cytoplasm. Depletion of DYNC1LI1 present in this complex is thought to reduce dynein-1 binding to spindle assembly checkpoint proteins which ensure correct orientation of sister chromatids needed for the proper segregation during anaphase. Mutations in DYNC1H1 have been implicated in neurological disorders including an axonal form of Charcot-Marie-Tooth disease.

Properties: Roughly around 1.4MDa, Dynein-1 is composed of 12 copies of six different proteins in humans. Dynein-1 is typically composed of three types of light chains (LC) commonly shared between dyneins, and three chains specific to dynein-1, which includes the force-generating motor-domain-containing heavy chains DYNC1H1 with a ring of six ATPases associated with diverse cellular activities (AAA+) modules. The other components arise from a pool of two LC-intermediates, DYNC1LI1/2, four LCs DYNLRB1/2, DYNLL1/2, DYNLT1/3, and two different intermediate chains (ICs), DYNC1I1 and DYNC1I2. The Light ICs serve as a major binding interface for cargo-adaptor proteins, the ICs interact with dynactin (CPX-26352) while the LCs are reported to bind to distinct cargo protein subsets to create diversity in cargo-dynein interactions.

Gene Ontology: positive regulation of intracellular transport (GO:0032388); positive regulation of mitotic cell cycle spindle assembly checkpoint (GO:0090267); cytoplasmic dynein complex (GO:0005868); cytoskeletal motor activity (GO:0003774); microtubule binding (GO:0008017)

Components:
DYNLT3 (Dynein light chain Tctex-type 3, UniProt P51808), 2 copies
DYNC1I2 (Cytoplasmic dynein 1 intermediate chain 2, UniProt Q13409), 2 copies
DYNC1H1 (Cytoplasmic dynein 1 heavy chain 1, UniProt Q14204), 2 copies
DYNLL2 (Dynein light chain 2, cytoplasmic, UniProt Q96FJ2), 2 copies
DYNLRB1 (Dynein light chain roadblock-type 1, UniProt Q9NP97), 2 copies
DYNC1LI1 (Cytoplasmic dynein 1 light intermediate chain 1, UniProt Q9Y6G9), 2 copies

Disease: CHARCOT-MARIE-TOOTH DISEASE, AXONAL, TYPE 2O [MIM:614228; MONDO:0018993]: An axonal form of Charcot-Marie-Tooth disease, a disorder of the peripheral nervous system, characterized by progressive weakness and atrophy, initially of the peroneal muscles and later of the distal muscles of the arms. Charcot-Marie-Tooth disease is classified in two main groups on the basis of electrophysiologic properties and histopathology: primary peripheral demyelinating neuropathies (designated CMT1 when they are dominantly inherited) and primary peripheral axonal neuropathies (CMT2). Neuropathies of the CMT2 group are characterized by signs of axonal degeneration in the absence of obvious myelin alterations, normal or slightly reduced nerve conduction velocities, and progressive distal muscle weakness and atrophy.
PDB structures: 5OWO, 6F1V
Evidence: biological system reconstruction evidence based on paralogy evidence used in manual assertion (ECO:0005546)
References: PMID 19229290, PMID 36973253, PMID 24986880, PMID 33957056, PMID 30016153, PMID 35006274